MNXR198727: 2-amino-4-deoxychorismate dehydrogenase

Reaction: FMNH2 + 3-(1-carboxyvinyloxy)anthranilate = FMN + (2S)-2-amino-4-deoxychorismate
Mass and charge balanced.
Compounds:
- FMNH2 (MNXM1107623; chebi:57618), C17H21N4O9P, charge -2, SMILES CC1=C(C)C=C2C(=C1)NC1=C(NC(=O)NC1=O)N2C[C@H](O)[C@H](O)[C@H](O)COP(=O)([O-])[O-]
- 3-(1-carboxyvinyloxy)anthranilate (MNXM4320; chebi:58790), C10H7NO5, charge -2, SMILES C=C(OC1=CC=CC(C(=O)[O-])=C1N)C(=O)[O-]
- FMN (MNXM1364148; chebi:58210), C17H18N4O9P, charge -3, SMILES CC1=C(C)C=C2C(=C1)N=C1C(=O)[N-]C(=O)N=C1N2C[C@H](O)[C@H](O)[C@H](O)COP(=O)([O-])[O-]
- (2S)-2-amino-4-deoxychorismate (MNXM2042; chebi:58792), C10H10NO5, charge -1, SMILES C=C(O[C@H]1C=CC=C(C(=O)[O-])[C@@H]1[NH3+])C(=O)[O-]
EC numbers: 1.3.8.16 (2-amino-4-deoxychorismate dehydrogenase)

The same reaction in each source database:
- MetaCyc RXN-9293: (2S)-2-amino-4-deoxy-chorismate + FMN <= 3-(1-carboxyvinyloxy)anthranilate + FMNH2
- Rhea 25371: (2S)-2-amino-4-deoxychorismate + FMN = 3-(1-carboxyvinyloxy)anthranilate + FMNH2
